Pathway figure: Hippo-YAP signaling and the pathogenesis of gastric cancer
Paper: Bioinformatic analysis suggests that UGT2B15 activates the Hippo-YAP signaling pathway leading to the pathogenesis of gastric cancer. Xuanmin Chen, et al. Oncol Rep. 2018 Oct;40(4):1855-1862. PMC6111708, F2
Candidate Homo sapiens genes, from OCR of the figure and alias matching: HPGD, PTPRZ1, ADH7, REG1A, CNTN3, SLC26A7, UGT2B15, ALDH3A1, CYP2C9, GSTA1, CYP2C18, ATP4B, PGA5, PGA3, PGA4, CTCFL, ATP4A, ADAMTS12, SSTR1, COL11A1, SST, COL10A1, THBS2, LTF, SFRP4, TCN1, FNDC1, THY1, BGN, TFF1, FAP, THBS4, MFAP2, ASPN, SULF1, TFF2, GKN2, ORM2, GKN1, CAPN9, ORM1, RASSF6, AKR1B10, COL1A1

Caption: Protein-protein interaction analysis. Protein-protein interaction (PPI) network constructed for the DEGs using Cytoscape. Blue nodes indicate genes with lowered expression and red nodes indicate overexpressed genes. Lines represent interaction of the protein with other proteins in the network. PPI, protein-protein interactions; DEGs, differentially expressed genes.
